NBS1-VRK1 complex
Homo sapiens, CORUM

The preassembled NBS1–VRK1 complex that is activated by DNA damage and that contributes to the stability of NBS1 thus facilitating the sequential steps inn DNA damage response (PMID:26869104).

Functions: DNA damage response
Cell line: HEK293T cells
Purification: coimmunoprecipitation; pull down
Reference: PMID 26869104

Subunits (2):
- NBN (nibrin): Nibrin
- VRK1 (VRK serine/threonine kinase 1): Serine/threonine-protein kinase VRK1
